Relations of Homo sapiens 2'-deoxycytosine 5'-monophosphate(2-) in HumanCyc, through Pathway Commons
These relations were computed from reaction records, so a cited paper may support only one of the underlying steps.

2'-deoxycytosine 5'-monophosphate(2-) is produced from dCTP(4-).